MNXR101340: D-Malate transport via proton symport (2 H) (periplasm)

Reaction: 2 PMF [side 1] + (R)-malate [side 1] = 2 PMF [side 2] + (R)-malate [side 2]
Mass and charge balanced. Transport between compartments.

The same reaction in each source database:
- BiGG MALDt2_2pp (D-Malate transport via proton symport (2 H) (periplasm)): 2 H+ [cytosol] + D-Malate [cytosol] = 2 H+ [periplasm] + D-Malate [periplasm]
- MetaCyc TRANS-RXN0-451 (malate:proton symport): (R)-malate [outside] + 2 H+ [outside] <=> (R)-malate [inside] + 2 H+ [inside]
- Rhea 28715: (R)-malate(in) + 2 H(+)(in) = (R)-malate(out) + 2 H(+)(out)
- ModelSEED rxn08863 (Transport of (R)-malate; D-Malate transport via proton symport (2 H); TRANS-RXN0-451.cp; malate:proton symport): 2 H+ [outside] + D-Malate [outside] = 2 H+ [inside] + D-Malate [inside]
